Ortholog: dopamine receptor D2
KEGG ortholog K04145
Symbol: DRD2

[Pathways]
  Rap1 signaling pathway (map04015)
  cAMP signaling pathway (map04024)
  Neuroactive ligand-receptor interaction (map04080)
  Hormone signaling (map04081)
  Neuroactive ligand signaling (map04082)
  Gap junction (map04540)
  Dopaminergic synapse (map04728)
  map04900 (map04900)
  Parkinson disease (map05012)
  Cocaine addiction (map05030)
  Alcoholism (map05034)

[Functional classification]
  KEGG Orthology (KO) > Brite Hierarchies > Protein families: signaling and cellular processes > G protein-coupled receptors
  G protein-coupled receptors > Rhodopsin family > Biogenic amine > Dopamine

[Genes in model organisms]
  Homo sapiens (human): DRD2
  Mus musculus (house mouse): Drd2
  Drosophila melanogaster (fruit fly): Dop2R
  Caenorhabditis elegans (nematode): dop-2, dop-3
  Rattus norvegicus (rat): Drd2
  Danio rerio (zebrafish): drd2a, drd2l, drd2b

[Cross-references]
  GO: 0001591
  TC: 9.A.14.3.10

[References]
  Albizu L et al. Functional crosstalk and heteromerization of serotonin 5-HT2A and dopamine D2 receptors. Neuropharmacology 61:770-7 (2011) doi:10.1016/j.neuropharm.2011.05.023
  Grandy DK et al. Cloning of the cDNA and gene for a human D2 dopamine receptor. Proc Natl Acad Sci U S A 86:9762-6 (1989) PMID:2532362
